Reaction: 1,2-Diacyl-sn-glycerol(16:1(9Z)/18:1(9Z)) + H2O = 1-acylglycerol (16:1(9Z)) + (9Z)-octadecenoate
Not balanced or not checked.

The same reaction in each source database:
- BiGG: H+ + Octadecenoate (n-C18:1) + 1-acylglycerol (16:1(9Z)) = H2O H2O + 1,2-Diacyl-sn-glycerol(16:1(9Z)/18:1(9Z))

Names: Diacylglycerol acylhydrolase (16:1(9Z)/18:1(9Z))

Source identifiers: BiGG DAGAH_HDE_OLE_c
MetaNetX MNXR155507
